L-threonine biosynthesis in Brucella abortus (strain S19)

Class: Amino-acid biosynthesis

Sub-pathway: L-threonine from L-aspartate
Step 4 of 5: Homoserine kinase, gene thrB (BAbS19_I04650), UniProt B2S9X0, EC 2.7.1.39
  L-homoserine + ATP = O-phospho-L-homoserine + ADP + H(+) [RHEA:13985]
  Evidence for the pathway: by sequence model
